β-alanine betaine biosynthesis

Organisms with evidence: Limonium latifolium
Source: MetaCyc

Identifier: PWY-4021
Synonyms: β-alanine betaine biosynthesis
Pathway class: Betaine Biosynthesis; Other Amino Acid Degradation
Expected taxonomic range: Plumbaginaceae

Steps:
1. S-adenosyl-L-methionine + β-alanine => H+ + N-methyl-β-alanine + S-adenosyl-L-homocysteine (EC 2.1.1.49; RXN-6461)
   enzyme: S-adenosyl-L-methionine:β-alanine N-methyltransferase [Limonium latifolium], encoded by BANMT1 (Q84N56); inhibited by S-adenosyl-L-homocysteine, propanoate; located in cytoplasm
2. S-adenosyl-L-methionine + N-methyl-β-alanine => H+ + N,N-dimethyl-β-alanine + S-adenosyl-L-homocysteine (EC 2.1.1.-; RXN-6462)
   enzyme: S-adenosyl-L-methionine:N-methyl-β-alanine N-methyltransferase [Limonium latifolium], encoded by BANMT1 (Q84N56); inhibited by S-adenosyl-L-homocysteine; located in cytoplasm
3. S-adenosyl-L-methionine + N,N-dimethyl-β-alanine => H+ + β-alanine betaine + S-adenosyl-L-homocysteine (EC 2.1.1.-; RXN-6464)
   enzyme: S-adenosyl-L-methionine:N,N-dimethyl-β-alanine N-methyltransferase [Limonium latifolium], encoded by BANMT1 (Q84N56); inhibited by S-adenosyl-L-homocysteine; located in cytoplasm

Genes (1): BANMT1
